MNXR206849: reaction in the MetaNetX namespace

Reaction: selenite (MNXM1157) [side 1] + menaquinone-8 (MNXM1370054) [side 2] + H2O (WATER) [side 1] = menaquinol-8 (MNXM1368770) [side 2] + selenate (MNXM2282) [side 1]
Mass and charge balanced. Transport between compartments.
Compounds:
- selenite (MNXM1157; chebi:18212), O3Se, charge -2, SMILES O=[Se]([O-])[O-]
- menaquinone-8 (MNXM1370054; chebi:44027), C51H72O2, charge 0, SMILES CC(C)=CCC/C(C)=C/CC/C(C)=C/CC/C(C)=C/CC/C(C)=C/CC/C(C)=C/CC/C(C)=C/CC/C(C)=C/CC1=C(C)C(=O)C2=C(C=CC=C2)C1=O
- H2O (WATER; mnx:WATER), H2O, charge 0, SMILES [H]O[H]
- menaquinol-8 (MNXM1368770; chebi:61684), C51H74O2, charge 0, SMILES CC(C)=CCC/C(C)=C/CC/C(C)=C/CC/C(C)=C/CC/C(C)=C/CC/C(C)=C/CC/C(C)=C/CC/C(C)=C/CC1=C(C)C(O)=C2C=CC=CC2=C1O
- selenate (MNXM2282; chebi:15075), O4Se, charge -2, SMILES O=[Se](=O)([O-])[O-]

The same reaction in each source database:
- VMH SELRmqpp: Menaquinol 8 [cytosol] + selenate [periplasm] => Water [periplasm] + Menaquinone 8 [cytosol] + selenite [periplasm]
